# testis-expressed protein 15
KEGG ortholog K25680
Symbol: TEX15

Diseases
* Spermatogenic failure (H01282)

Functional classification
* KEGG Orthology (KO) > Brite Hierarchies > Protein families: signaling and cellular processes > Cilium and associated proteins
* Cilium and associated proteins > Motile cilia and associated proteins > Sperm associated proteins

Genes in model organisms
* Homo sapiens (human): TEX15
* Mus musculus (house mouse): Tex15
* Rattus norvegicus (rat): Tex15
* Danio rerio (zebrafish): tex15

References
* Wang PJ et al. An abundance of X-linked genes expressed in spermatogonia. Nat Genet 27:422-6 (2001) PMID:11279525
